Dual functions of SPOP and ERG dictate androgen therapy responses in prostate cancer
Dual functions of SPOP and ERG dictate androgen therapy responses in prostate cancer. Tiziano Bernasocchi, et al. Nat Commun. 2021;12:734. PMC7854732, F10

On the left side, SPOP mutant prostate cancer tumorigenesis is depicted. SPOP mutant tumors impair the degradation of substrate proteins such as AR activators (e.g, TRIM24) and ZMIND11, which ultimately triggers the AR pathway and dampens the ERG signaling. In this context, SPOP mutant tumors are more susceptible to ADT therapy. On the right side, TMPRSS2-ERG mutant tumorigenesis is depicted. ERG binds to the promoter of wild-type SPOP, upregulating its protein expression. Consequently, AR activators and ZMYND11 substrate proteins get degraded, leading to the AR pathway downregulation and unleashing the ERG signaling pathway. TMPRSS2-ERG mutant tumors are thus sensitive to high-dose androgen therapy or SPOP inhibition.

Text mining of the figure suggests these Homo sapiens genes: SPOP, TMPRSS2, ERG, AR
Text mining of the figure suggests these Mus musculus genes: Spop, Tmprss2, Erg, Ar
